Pathway figure: Proposed model for mechanism of matrine activity on human GBM cells
Paper: Matrine induces senescence of human glioblastoma cells through suppression of the IGF1/PI3K/AKT/p27 signaling pathway. Wenjing Zhou, et al. Cancer Med. 2018 Sep;7(9):4729-4743. PMC6143938, F7

Caption: Proposed model for mechanism of matrine activity on human GBM cells. Matrine suppresses GBM cell growth and invasion by inhibiting PI3K/AKT/p27 signaling and inducing senescence. Decreased IGF1 in matrine‐induced senescent cells enhances response to matrine
